MNXR175873: RXN-10947.c

Reaction: 1-PHOSPHATIDYL-1D-MYO-INOSITOL-34-BISPH + H2O = CPD-1108 + phosphate
Mass and charge balanced.
Compounds:
- 1-PHOSPHATIDYL-1D-MYO-INOSITOL-34-BISPH (MNXM453136; seedM:cpd21782), C11H14O19P3*2, charge -5, SMILES [*]C(=O)OC[C@H](COP(=O)([O-])O[C@H]1[C@H](O)[C@@H](O)[C@H](OP(=O)([O-])[O-])[C@@H](OP(=O)([O-])[O-])[C@H]1O)OC([*])=O
- H2O (WATER; mnx:WATER), H2O, charge 0, SMILES [H]O[H]
- CPD-1108 (MNXM727360; seedM:cpd22880), C11H15O16P2*2, charge -3, SMILES [*]C(=O)OC[C@H](COP(=O)([O-])O[C@H]1[C@H](O)[C@@H](O)[C@H](OP(=O)([O-])[O-])[C@@H](O)[C@H]1O)OC([*])=O
- phosphate (MNXM9; chebi:43474), HO4P, charge -2, SMILES [H]OP(=O)([O-])[O-]
EC numbers: 3.1.3.67 (phosphatidylinositol-3,4,5-trisphosphate 3-phosphatase)

The same reaction in each source database:
- ModelSEED rxn21250 (RXN-10947.c): H2O + 1-PHOSPHATIDYL-1D-MYO-INOSITOL-34-BISPH = Phosphate + CPD-1108
